Left side:
- 20-hydroxy-leukotriene B4 [20-hydroxy-leukotriene B4(1−)]: CHEBI:57460; formula C20H31O5, charge -1; SMILES O=C([O-])CCC[C@H](O)/C=C\C=C\C=C\[C@H](O)C/C=C\CCCCCO
- reduced [NADPH--hemoprotein reductase]: GENERIC:11964; reactive part FMNH2 (CHEBI:57618)
- O2 [dioxygen]: CHEBI:15379; formula O2, charge 0; SMILES O=O
Right side:
- 20-oxo-leukotriene B4 [20-oxoleukotriene B4(1−)]: CHEBI:90720; formula C20H29O5, charge -1; SMILES O=CCCCC/C=C\C[C@@H](O)/C=C/C=C/C=C\[C@@H](O)CCCC(=O)[O-]
- oxidized [NADPH--hemoprotein reductase]: GENERIC:11965; reactive part FMN (CHEBI:58210)
- H(+) [hydron]: CHEBI:15378; formula H, charge 1; SMILES [H+]
- 2 x H2O [water]: CHEBI:15377; formula H2O, charge 0; SMILES O
Reaction SMILES (left to right): O=C([O-])CCC[C@H](O)/C=C\C=C\C=C\[C@H](O)C/C=C\CCCCCO.CC1=C(C)C=C2C(=C1)NC1=C(NC(=O)NC1=O)N2C[C@H](O)[C@H](O)[C@H](O)COP(=O)([O-])[O-].O=O>>O=CCCCC/C=C\C[C@@H](O)/C=C/C=C/C=C\[C@@H](O)CCCC(=O)[O-].CC1=C(C)C=C2C(=C1)/N=C1/C(=O)[N-]C(=O)N=C1N2C[C@H](O)[C@H](O)[C@H](O)COP(=O)([O-])[O-].[H]O[H].[H]O[H].[H+]
Status: approved, chemically balanced.

Enzymes curated in Swiss-Prot (1 proteins, 1 organisms):
- Homo sapiens (Human): CYP4F3, Cytochrome P450 4F3 (Q08477; physiological direction left-to-right; experimental; PMID:9675028)

Literature: PMID:9675028

These participants make up RHEA:48668: 20-hydroxy-leukotriene B4 + reduced [NADPH--hemoprotein reductase] + O2 = 20-oxo-leukotriene B4 + oxidized [NADPH--hemoprotein reductase] + 2 H2O + H(+)
Gene Ontology function: GO:0097258 20-hydroxy-leukotriene B4 omega oxidase activity
